Causal activity model. Organism: Danio rerio.

1. activity of ehd1a [genetic interaction: PMID 35149593]
   is causally upstream of or within renal absorption [genetic interaction: PMID 35149593]
2. activity of ehd1b [genetic interaction: PMID 35149593]
   is causally upstream of or within renal absorption [genetic interaction: PMID 35149593]

Gene products: ehd1a, ehd1b

Model: Renal absorption enabled by ehd1a and ehd1b Drer